1-Methyl-3-isobutylxanthine (part 31 of 34)
Homo sapiens, Comparative Toxicogenomics Database, MeSH D015056

- [INS protein co-treated with Dexamethasone co-treated with 1-Methyl-3-isobutylxanthine co-treated with Indomethacin co-treated with bisphenol S] results in increased expression of VMA12 mRNA (PMID 28628672)
- [INS protein co-treated with Dexamethasone co-treated with 1-Methyl-3-isobutylxanthine co-treated with Indomethacin co-treated with bisphenol S] results in increased expression of VPS37A mRNA (PMID 28628672)
- [INS protein co-treated with Dexamethasone co-treated with 1-Methyl-3-isobutylxanthine co-treated with Indomethacin co-treated with bisphenol S] results in increased expression of WDR54 mRNA (PMID 28628672)
- [INS protein co-treated with Dexamethasone co-treated with 1-Methyl-3-isobutylxanthine co-treated with Indomethacin co-treated with bisphenol S] results in increased expression of WHAMM mRNA (PMID 28628672)
- [INS protein co-treated with Dexamethasone co-treated with 1-Methyl-3-isobutylxanthine co-treated with Indomethacin co-treated with bisphenol S] results in increased expression of WSB2 mRNA (PMID 28628672)
- [INS protein co-treated with Dexamethasone co-treated with 1-Methyl-3-isobutylxanthine co-treated with Indomethacin co-treated with bisphenol S] results in increased expression of XPA mRNA (PMID 28628672)
- [INS protein co-treated with Dexamethasone co-treated with 1-Methyl-3-isobutylxanthine co-treated with Indomethacin co-treated with bisphenol S] results in increased expression of ZDHHC1 mRNA (PMID 28628672)
- [INS protein co-treated with Dexamethasone co-treated with 1-Methyl-3-isobutylxanthine co-treated with Indomethacin co-treated with bisphenol S] results in increased expression of ZFAND2A mRNA (PMID 28628672)
- [INS protein co-treated with Dexamethasone co-treated with 1-Methyl-3-isobutylxanthine co-treated with Indomethacin co-treated with bisphenol S] results in increased expression of ZFAND5 mRNA (PMID 28628672)
- [INS protein co-treated with Dexamethasone co-treated with 1-Methyl-3-isobutylxanthine co-treated with Indomethacin co-treated with bisphenol S] results in increased expression of ZFP36L2 mRNA (PMID 28628672)
- [INS protein co-treated with Dexamethasone co-treated with 1-Methyl-3-isobutylxanthine co-treated with Indomethacin co-treated with bisphenol S] results in increased expression of ZFYVE1 mRNA (PMID 28628672)
- [INS protein co-treated with Dexamethasone co-treated with 1-Methyl-3-isobutylxanthine co-treated with Indomethacin co-treated with bisphenol S] results in increased expression of ZNF17 mRNA (PMID 28628672)
- [INS protein co-treated with Dexamethasone co-treated with 1-Methyl-3-isobutylxanthine co-treated with Indomethacin co-treated with bisphenol S] results in increased expression of ZNF232 mRNA (PMID 28628672)
- [INS protein co-treated with Dexamethasone co-treated with 1-Methyl-3-isobutylxanthine co-treated with Indomethacin co-treated with bisphenol S] results in increased expression of ZNF248 mRNA (PMID 28628672)
- [INS protein co-treated with Dexamethasone co-treated with 1-Methyl-3-isobutylxanthine co-treated with Indomethacin co-treated with bisphenol S] results in increased expression of ZNF287 mRNA (PMID 28628672)
- [INS protein co-treated with Dexamethasone co-treated with 1-Methyl-3-isobutylxanthine co-treated with Indomethacin co-treated with bisphenol S] results in increased expression of ZNF2 mRNA (PMID 28628672)
- [INS protein co-treated with Dexamethasone co-treated with 1-Methyl-3-isobutylxanthine co-treated with Indomethacin co-treated with bisphenol S] results in increased expression of ZNF397 mRNA (PMID 28628672)
- [INS protein co-treated with Dexamethasone co-treated with 1-Methyl-3-isobutylxanthine co-treated with Indomethacin co-treated with bisphenol S] results in increased expression of ZNF436-AS1 mRNA (PMID 28628672)
- [INS protein co-treated with Dexamethasone co-treated with 1-Methyl-3-isobutylxanthine co-treated with Indomethacin co-treated with bisphenol S] results in increased expression of ZNF439 mRNA (PMID 28628672)
- [INS protein co-treated with Dexamethasone co-treated with 1-Methyl-3-isobutylxanthine co-treated with Indomethacin co-treated with bisphenol S] results in increased expression of ZNF473 mRNA (PMID 28628672)
- [INS protein co-treated with Dexamethasone co-treated with 1-Methyl-3-isobutylxanthine co-treated with Indomethacin co-treated with bisphenol S] results in increased expression of ZNF532 mRNA (PMID 28628672)
- [INS protein co-treated with Dexamethasone co-treated with 1-Methyl-3-isobutylxanthine co-treated with Indomethacin co-treated with bisphenol S] results in increased expression of ZNF572 mRNA (PMID 28628672)
- [INS protein co-treated with Dexamethasone co-treated with 1-Methyl-3-isobutylxanthine co-treated with Indomethacin co-treated with bisphenol S] results in increased expression of ZNF57 mRNA (PMID 28628672)
- [INS protein co-treated with Dexamethasone co-treated with 1-Methyl-3-isobutylxanthine co-treated with Indomethacin co-treated with bisphenol S] results in increased expression of ZNF624 mRNA (PMID 28628672)
- [INS protein co-treated with Dexamethasone co-treated with 1-Methyl-3-isobutylxanthine co-treated with Indomethacin co-treated with bisphenol S] results in increased expression of ZRANB3 mRNA (PMID 28628672)
- [INS protein co-treated with Dexamethasone co-treated with 1-Methyl-3-isobutylxanthine co-treated with Indomethacin co-treated with bisphenol S] results in increased expression of ZSCAN9 mRNA (PMID 28628672)
- [INS protein co-treated with Dexamethasone co-treated with 1-Methyl-3-isobutylxanthine co-treated with Indomethacin co-treated with bisphenol S] results in increased expression of ZUP1 mRNA (PMID 28628672)
- [INS protein co-treated with Dexamethasone co-treated with 1-Methyl-3-isobutylxanthine co-treated with Indomethacin co-treated with bisphenol S] results in increased expression of ZWINT mRNA (PMID 28628672)
- [INS protein co-treated with Dexamethasone co-treated with 1-Methyl-3-isobutylxanthine co-treated with Indomethacin] results in decreased expression of ITGA11 mRNA (PMID 28628672)
- [INS protein co-treated with Dexamethasone co-treated with 1-Methyl-3-isobutylxanthine co-treated with Indomethacin] results in decreased expression of ITPR3 mRNA (PMID 28628672)
- [INS protein co-treated with Dexamethasone co-treated with 1-Methyl-3-isobutylxanthine co-treated with Indomethacin] results in decreased expression of KCNMA1 mRNA (PMID 28628672)
- [INS protein co-treated with Dexamethasone co-treated with 1-Methyl-3-isobutylxanthine co-treated with Indomethacin] results in decreased expression of KIRREL3 mRNA (PMID 28628672)
- [INS protein co-treated with Dexamethasone co-treated with 1-Methyl-3-isobutylxanthine co-treated with Indomethacin] results in decreased expression of KRT18 mRNA (PMID 28628672)
- [INS protein co-treated with Dexamethasone co-treated with 1-Methyl-3-isobutylxanthine co-treated with Indomethacin] results in decreased expression of KRT18P55 mRNA (PMID 28628672)
- [INS protein co-treated with Dexamethasone co-treated with 1-Methyl-3-isobutylxanthine co-treated with Indomethacin] results in decreased expression of KRT19 mRNA (PMID 28628672)
- [INS protein co-treated with Dexamethasone co-treated with 1-Methyl-3-isobutylxanthine co-treated with Indomethacin] results in decreased expression of KRT34 mRNA (PMID 28628672)
- [INS protein co-treated with Dexamethasone co-treated with 1-Methyl-3-isobutylxanthine co-treated with Indomethacin] results in decreased expression of LACC1 mRNA (PMID 28628672)
- [INS protein co-treated with Dexamethasone co-treated with 1-Methyl-3-isobutylxanthine co-treated with Indomethacin] results in decreased expression of LOXL4 mRNA (PMID 28628672)
- [INS protein co-treated with Dexamethasone co-treated with 1-Methyl-3-isobutylxanthine co-treated with Indomethacin] results in decreased expression of LPXN mRNA (PMID 28628672)
- [INS protein co-treated with Dexamethasone co-treated with 1-Methyl-3-isobutylxanthine co-treated with Indomethacin] results in decreased expression of MALL mRNA (PMID 28628672)
- [INS protein co-treated with Dexamethasone co-treated with 1-Methyl-3-isobutylxanthine co-treated with Indomethacin] results in decreased expression of MAPK13 mRNA (PMID 28628672)
- [INS protein co-treated with Dexamethasone co-treated with 1-Methyl-3-isobutylxanthine co-treated with Indomethacin] results in decreased expression of MARCHF4 mRNA (PMID 28628672)
- [INS protein co-treated with Dexamethasone co-treated with 1-Methyl-3-isobutylxanthine co-treated with Indomethacin] results in decreased expression of MEGF6 mRNA (PMID 28628672)
- [INS protein co-treated with Dexamethasone co-treated with 1-Methyl-3-isobutylxanthine co-treated with Indomethacin] results in decreased expression of MEI1 mRNA (PMID 28628672)
- [INS protein co-treated with Dexamethasone co-treated with 1-Methyl-3-isobutylxanthine co-treated with Indomethacin] results in decreased expression of OCIAD2 mRNA (PMID 28628672)
- [INS protein co-treated with Dexamethasone co-treated with 1-Methyl-3-isobutylxanthine co-treated with Indomethacin] results in decreased expression of PEAR1 mRNA (PMID 28628672)
- [INS protein co-treated with Dexamethasone co-treated with 1-Methyl-3-isobutylxanthine co-treated with Indomethacin] results in decreased expression of PLEK2 mRNA (PMID 28628672)
- [INS protein co-treated with Dexamethasone co-treated with 1-Methyl-3-isobutylxanthine co-treated with Indomethacin] results in decreased expression of PODXL mRNA (PMID 28628672)
- [INS protein co-treated with Dexamethasone co-treated with 1-Methyl-3-isobutylxanthine co-treated with Indomethacin] results in decreased expression of PPP1R13L mRNA (PMID 28628672)
- [INS protein co-treated with Dexamethasone co-treated with 1-Methyl-3-isobutylxanthine co-treated with Indomethacin] results in decreased expression of PRPS1L1 mRNA (PMID 28628672)
- [INS protein co-treated with Dexamethasone co-treated with 1-Methyl-3-isobutylxanthine co-treated with Indomethacin] results in decreased expression of PRSS12 mRNA (PMID 28628672)
- [INS protein co-treated with Dexamethasone co-treated with 1-Methyl-3-isobutylxanthine co-treated with Indomethacin] results in decreased expression of PSG8 mRNA (PMID 28628672)
- [INS protein co-treated with Dexamethasone co-treated with 1-Methyl-3-isobutylxanthine co-treated with Indomethacin] results in decreased expression of PTGIR mRNA (PMID 28628672)
- [INS protein co-treated with Dexamethasone co-treated with 1-Methyl-3-isobutylxanthine co-treated with Indomethacin] results in decreased expression of RAB3B mRNA (PMID 28628672)
- [INS protein co-treated with Dexamethasone co-treated with 1-Methyl-3-isobutylxanthine co-treated with Indomethacin] results in decreased expression of RHBDF2 mRNA (PMID 28628672)
- [INS protein co-treated with Dexamethasone co-treated with 1-Methyl-3-isobutylxanthine co-treated with Indomethacin] results in decreased expression of SBSPON mRNA (PMID 28628672)
- [INS protein co-treated with Dexamethasone co-treated with 1-Methyl-3-isobutylxanthine co-treated with Indomethacin] results in decreased expression of SEMA7A mRNA (PMID 28628672)
- [INS protein co-treated with Dexamethasone co-treated with 1-Methyl-3-isobutylxanthine co-treated with Indomethacin] results in decreased expression of SH2D4A mRNA (PMID 28628672)
- [INS protein co-treated with Dexamethasone co-treated with 1-Methyl-3-isobutylxanthine co-treated with Indomethacin] results in decreased expression of SLC7A5 mRNA (PMID 28628672)
- [INS protein co-treated with Dexamethasone co-treated with 1-Methyl-3-isobutylxanthine co-treated with Indomethacin] results in decreased expression of SMYD3 mRNA (PMID 28628672)
- [INS protein co-treated with Dexamethasone co-treated with 1-Methyl-3-isobutylxanthine co-treated with Indomethacin] results in decreased expression of SSTR1 mRNA (PMID 28628672)
- [INS protein co-treated with Dexamethasone co-treated with 1-Methyl-3-isobutylxanthine co-treated with Indomethacin] results in decreased expression of STING1 mRNA (PMID 28628672)
- [INS protein co-treated with Dexamethasone co-treated with 1-Methyl-3-isobutylxanthine co-treated with Indomethacin] results in decreased expression of SULF1 mRNA (PMID 28628672)
- [INS protein co-treated with Dexamethasone co-treated with 1-Methyl-3-isobutylxanthine co-treated with Indomethacin] results in decreased expression of SYNJ2 mRNA (PMID 28628672)
- [INS protein co-treated with Dexamethasone co-treated with 1-Methyl-3-isobutylxanthine co-treated with Indomethacin] results in decreased expression of TCF7 mRNA (PMID 28628672)
- [INS protein co-treated with Dexamethasone co-treated with 1-Methyl-3-isobutylxanthine co-treated with Indomethacin] results in decreased expression of TEK mRNA (PMID 28628672)
- [INS protein co-treated with Dexamethasone co-treated with 1-Methyl-3-isobutylxanthine co-treated with Indomethacin] results in decreased expression of TMEM200A mRNA (PMID 28628672)
- [INS protein co-treated with Dexamethasone co-treated with 1-Methyl-3-isobutylxanthine co-treated with Indomethacin] results in decreased expression of TNXB mRNA (PMID 28628672)
- [INS protein co-treated with Dexamethasone co-treated with 1-Methyl-3-isobutylxanthine co-treated with Indomethacin] results in decreased expression of TOR4A mRNA (PMID 28628672)
- [INS protein co-treated with Dexamethasone co-treated with 1-Methyl-3-isobutylxanthine co-treated with Indomethacin] results in decreased expression of TPM1 mRNA (PMID 28628672)
- [INS protein co-treated with Dexamethasone co-treated with 1-Methyl-3-isobutylxanthine co-treated with Indomethacin] results in decreased expression of TRPC4 mRNA (PMID 28628672)
- [INS protein co-treated with Dexamethasone co-treated with 1-Methyl-3-isobutylxanthine co-treated with Indomethacin] results in increased expression of ISM1 mRNA (PMID 28628672)
- [INS protein co-treated with Dexamethasone co-treated with 1-Methyl-3-isobutylxanthine co-treated with Indomethacin] results in increased expression of ITGA7 mRNA (PMID 28628672)
- [INS protein co-treated with Dexamethasone co-treated with 1-Methyl-3-isobutylxanthine co-treated with Indomethacin] results in increased expression of ITIH1 mRNA (PMID 28628672)
- [INS protein co-treated with Dexamethasone co-treated with 1-Methyl-3-isobutylxanthine co-treated with Indomethacin] results in increased expression of KCNB1 mRNA (PMID 28628672)
- [INS protein co-treated with Dexamethasone co-treated with 1-Methyl-3-isobutylxanthine co-treated with Indomethacin] results in increased expression of KLB mRNA (PMID 28628672)
- [INS protein co-treated with Dexamethasone co-treated with 1-Methyl-3-isobutylxanthine co-treated with Indomethacin] results in increased expression of LBP mRNA (PMID 28628672)
- [INS protein co-treated with Dexamethasone co-treated with 1-Methyl-3-isobutylxanthine co-treated with Indomethacin] results in increased expression of LEP mRNA (PMID 28628672)
- [INS protein co-treated with Dexamethasone co-treated with 1-Methyl-3-isobutylxanthine co-treated with Indomethacin] results in increased expression of LGALS12 mRNA (PMID 28628672)
- [INS protein co-treated with Dexamethasone co-treated with 1-Methyl-3-isobutylxanthine co-treated with Indomethacin] results in increased expression of LINC01140 mRNA (PMID 28628672)
- [INS protein co-treated with Dexamethasone co-treated with 1-Methyl-3-isobutylxanthine co-treated with Indomethacin] results in increased expression of LMO3 mRNA (PMID 28628672)
- [INS protein co-treated with Dexamethasone co-treated with 1-Methyl-3-isobutylxanthine co-treated with Indomethacin] results in increased expression of LPL mRNA (PMID 28628672)
- [INS protein co-treated with Dexamethasone co-treated with 1-Methyl-3-isobutylxanthine co-treated with Indomethacin] results in increased expression of MCAM mRNA (PMID 28628672)
- [INS protein co-treated with Dexamethasone co-treated with 1-Methyl-3-isobutylxanthine co-treated with Indomethacin] results in increased expression of MGP mRNA (PMID 28628672)
- [INS protein co-treated with Dexamethasone co-treated with 1-Methyl-3-isobutylxanthine co-treated with Indomethacin] results in increased expression of MLXIPL mRNA (PMID 28628672)
- [INS protein co-treated with Dexamethasone co-treated with 1-Methyl-3-isobutylxanthine co-treated with Indomethacin] results in increased expression of MMD mRNA (PMID 28628672)
- [INS protein co-treated with Dexamethasone co-treated with 1-Methyl-3-isobutylxanthine co-treated with Indomethacin] results in increased expression of MOGAT1 mRNA (PMID 28628672)
- [INS protein co-treated with Dexamethasone co-treated with 1-Methyl-3-isobutylxanthine co-treated with Indomethacin] results in increased expression of MRAP mRNA (PMID 28628672)
- [INS protein co-treated with Dexamethasone co-treated with 1-Methyl-3-isobutylxanthine co-treated with Indomethacin] results in increased expression of NEURL1B mRNA (PMID 28628672)
- [INS protein co-treated with Dexamethasone co-treated with 1-Methyl-3-isobutylxanthine co-treated with Indomethacin] results in increased expression of NKD2 mRNA (PMID 28628672)
- [INS protein co-treated with Dexamethasone co-treated with 1-Methyl-3-isobutylxanthine co-treated with Indomethacin] results in increased expression of NRCAM mRNA (PMID 28628672)
- [INS protein co-treated with Dexamethasone co-treated with 1-Methyl-3-isobutylxanthine co-treated with Indomethacin] results in increased expression of OSR2 mRNA (PMID 28628672)
- [INS protein co-treated with Dexamethasone co-treated with 1-Methyl-3-isobutylxanthine co-treated with Indomethacin] results in increased expression of PALMD mRNA (PMID 28628672)
- [INS protein co-treated with Dexamethasone co-treated with 1-Methyl-3-isobutylxanthine co-treated with Indomethacin] results in increased expression of PCK1 mRNA (PMID 28628672)
- [INS protein co-treated with Dexamethasone co-treated with 1-Methyl-3-isobutylxanthine co-treated with Indomethacin] results in increased expression of PDE8B mRNA (PMID 28628672)
- [INS protein co-treated with Dexamethasone co-treated with 1-Methyl-3-isobutylxanthine co-treated with Indomethacin] results in increased expression of PDGFD mRNA (PMID 28628672)
- [INS protein co-treated with Dexamethasone co-treated with 1-Methyl-3-isobutylxanthine co-treated with Indomethacin] results in increased expression of PDGFRL mRNA (PMID 28628672)
- [INS protein co-treated with Dexamethasone co-treated with 1-Methyl-3-isobutylxanthine co-treated with Indomethacin] results in increased expression of PDK4 mRNA (PMID 28628672)
- [INS protein co-treated with Dexamethasone co-treated with 1-Methyl-3-isobutylxanthine co-treated with Indomethacin] results in increased expression of PER1 mRNA (PMID 28628672)
- [INS protein co-treated with Dexamethasone co-treated with 1-Methyl-3-isobutylxanthine co-treated with Indomethacin] results in increased expression of PIK3C2B mRNA (PMID 28628672)
- [INS protein co-treated with Dexamethasone co-treated with 1-Methyl-3-isobutylxanthine co-treated with Indomethacin] results in increased expression of PIK3R1 mRNA (PMID 28628672)
- [INS protein co-treated with Dexamethasone co-treated with 1-Methyl-3-isobutylxanthine co-treated with Indomethacin] results in increased expression of PKD2L1 mRNA (PMID 28628672)
- [INS protein co-treated with Dexamethasone co-treated with 1-Methyl-3-isobutylxanthine co-treated with Indomethacin] results in increased expression of PKDCC mRNA (PMID 28628672)
- [INS protein co-treated with Dexamethasone co-treated with 1-Methyl-3-isobutylxanthine co-treated with Indomethacin] results in increased expression of PLA2G2A mRNA (PMID 28628672)
- [INS protein co-treated with Dexamethasone co-treated with 1-Methyl-3-isobutylxanthine co-treated with Indomethacin] results in increased expression of PLAAT3 mRNA (PMID 28628672)
- [INS protein co-treated with Dexamethasone co-treated with 1-Methyl-3-isobutylxanthine co-treated with Indomethacin] results in increased expression of PLIN1 mRNA (PMID 28628672)
- [INS protein co-treated with Dexamethasone co-treated with 1-Methyl-3-isobutylxanthine co-treated with Indomethacin] results in increased expression of PLIN5 mRNA (PMID 28628672)
- [INS protein co-treated with Dexamethasone co-treated with 1-Methyl-3-isobutylxanthine co-treated with Indomethacin] results in increased expression of PLTP mRNA (PMID 28628672)
- [INS protein co-treated with Dexamethasone co-treated with 1-Methyl-3-isobutylxanthine co-treated with Indomethacin] results in increased expression of PLXNA4 mRNA (PMID 28628672)
- [INS protein co-treated with Dexamethasone co-treated with 1-Methyl-3-isobutylxanthine co-treated with Indomethacin] results in increased expression of PNPLA2 mRNA (PMID 28628672)
- [INS protein co-treated with Dexamethasone co-treated with 1-Methyl-3-isobutylxanthine co-treated with Indomethacin] results in increased expression of PNPLA3 mRNA (PMID 28628672)
- [INS protein co-treated with Dexamethasone co-treated with 1-Methyl-3-isobutylxanthine co-treated with Indomethacin] results in increased expression of PPARG mRNA (PMID 28628672)
- [INS protein co-treated with Dexamethasone co-treated with 1-Methyl-3-isobutylxanthine co-treated with Indomethacin] results in increased expression of PPP1R1A mRNA (PMID 28628672)
- [INS protein co-treated with Dexamethasone co-treated with 1-Methyl-3-isobutylxanthine co-treated with Indomethacin] results in increased expression of PRKAR2B mRNA (PMID 28628672)
- [INS protein co-treated with Dexamethasone co-treated with 1-Methyl-3-isobutylxanthine co-treated with Indomethacin] results in increased expression of PRXL2A mRNA (PMID 28628672)
- [INS protein co-treated with Dexamethasone co-treated with 1-Methyl-3-isobutylxanthine co-treated with Indomethacin] results in increased expression of RASD1 mRNA (PMID 28628672)
- [INS protein co-treated with Dexamethasone co-treated with 1-Methyl-3-isobutylxanthine co-treated with Indomethacin] results in increased expression of RASSF4 mRNA (PMID 28628672)
- [INS protein co-treated with Dexamethasone co-treated with 1-Methyl-3-isobutylxanthine co-treated with Indomethacin] results in increased expression of RBP4 mRNA (PMID 28628672)
- [INS protein co-treated with Dexamethasone co-treated with 1-Methyl-3-isobutylxanthine co-treated with Indomethacin] results in increased expression of RDH5 mRNA (PMID 28628672)
- [INS protein co-treated with Dexamethasone co-treated with 1-Methyl-3-isobutylxanthine co-treated with Indomethacin] results in increased expression of RERG mRNA (PMID 28628672)
- [INS protein co-treated with Dexamethasone co-treated with 1-Methyl-3-isobutylxanthine co-treated with Indomethacin] results in increased expression of RETREG1 mRNA (PMID 28628672)
- [INS protein co-treated with Dexamethasone co-treated with 1-Methyl-3-isobutylxanthine co-treated with Indomethacin] results in increased expression of RGCC mRNA (PMID 28628672)
- [INS protein co-treated with Dexamethasone co-treated with 1-Methyl-3-isobutylxanthine co-treated with Indomethacin] results in increased expression of RNF150 mRNA (PMID 28628672)
- [INS protein co-treated with Dexamethasone co-treated with 1-Methyl-3-isobutylxanthine co-treated with Indomethacin] results in increased expression of RTN4RL1 mRNA (PMID 28628672)
- [INS protein co-treated with Dexamethasone co-treated with 1-Methyl-3-isobutylxanthine co-treated with Indomethacin] results in increased expression of SAA1 mRNA (PMID 28628672)
- [INS protein co-treated with Dexamethasone co-treated with 1-Methyl-3-isobutylxanthine co-treated with Indomethacin] results in increased expression of SAT1 mRNA (PMID 28628672)
- [INS protein co-treated with Dexamethasone co-treated with 1-Methyl-3-isobutylxanthine co-treated with Indomethacin] results in increased expression of SCARA5 mRNA (PMID 28628672)
- [INS protein co-treated with Dexamethasone co-treated with 1-Methyl-3-isobutylxanthine co-treated with Indomethacin] results in increased expression of SELENBP1 mRNA (PMID 28628672)
- [INS protein co-treated with Dexamethasone co-treated with 1-Methyl-3-isobutylxanthine co-treated with Indomethacin] results in increased expression of SELENOP mRNA (PMID 28628672)
- [INS protein co-treated with Dexamethasone co-treated with 1-Methyl-3-isobutylxanthine co-treated with Indomethacin] results in increased expression of SEMA3G mRNA (PMID 28628672)
- [INS protein co-treated with Dexamethasone co-treated with 1-Methyl-3-isobutylxanthine co-treated with Indomethacin] results in increased expression of SERPINF1 mRNA (PMID 28628672)
- [INS protein co-treated with Dexamethasone co-treated with 1-Methyl-3-isobutylxanthine co-treated with Indomethacin] results in increased expression of SHMT1 mRNA (PMID 28628672)
- [INS protein co-treated with Dexamethasone co-treated with 1-Methyl-3-isobutylxanthine co-treated with Indomethacin] results in increased expression of SLC25A18 mRNA (PMID 28628672)
- [INS protein co-treated with Dexamethasone co-treated with 1-Methyl-3-isobutylxanthine co-treated with Indomethacin] results in increased expression of SLC40A1 mRNA (PMID 28628672)
- [INS protein co-treated with Dexamethasone co-treated with 1-Methyl-3-isobutylxanthine co-treated with Indomethacin] results in increased expression of SLC44A1 mRNA (PMID 28628672)
- [INS protein co-treated with Dexamethasone co-treated with 1-Methyl-3-isobutylxanthine co-treated with Indomethacin] results in increased expression of SMIM3 mRNA (PMID 28628672)
- [INS protein co-treated with Dexamethasone co-treated with 1-Methyl-3-isobutylxanthine co-treated with Indomethacin] results in increased expression of SMOC2 mRNA (PMID 28628672)
- [INS protein co-treated with Dexamethasone co-treated with 1-Methyl-3-isobutylxanthine co-treated with Indomethacin] results in increased expression of SORBS1 mRNA (PMID 28628672)
- [INS protein co-treated with Dexamethasone co-treated with 1-Methyl-3-isobutylxanthine co-treated with Indomethacin] results in increased expression of SORT1 mRNA (PMID 28628672)
- [INS protein co-treated with Dexamethasone co-treated with 1-Methyl-3-isobutylxanthine co-treated with Indomethacin] results in increased expression of SPARCL1 mRNA (PMID 28628672)
- [INS protein co-treated with Dexamethasone co-treated with 1-Methyl-3-isobutylxanthine co-treated with Indomethacin] results in increased expression of SPON1 mRNA (PMID 28628672)
- [INS protein co-treated with Dexamethasone co-treated with 1-Methyl-3-isobutylxanthine co-treated with Indomethacin] results in increased expression of SPRY1 mRNA (PMID 28628672)
- [INS protein co-treated with Dexamethasone co-treated with 1-Methyl-3-isobutylxanthine co-treated with Indomethacin] results in increased expression of SRPX2 mRNA (PMID 28628672)
- [INS protein co-treated with Dexamethasone co-treated with 1-Methyl-3-isobutylxanthine co-treated with Indomethacin] results in increased expression of SRPX mRNA (PMID 28628672)
- [INS protein co-treated with Dexamethasone co-treated with 1-Methyl-3-isobutylxanthine co-treated with Indomethacin] results in increased expression of STAR mRNA (PMID 28628672)
- [INS protein co-treated with Dexamethasone co-treated with 1-Methyl-3-isobutylxanthine co-treated with Indomethacin] results in increased expression of TF mRNA (PMID 28628672)
- [INS protein co-treated with Dexamethasone co-treated with 1-Methyl-3-isobutylxanthine co-treated with Indomethacin] results in increased expression of THRSP mRNA (PMID 28628672)
- [INS protein co-treated with Dexamethasone co-treated with 1-Methyl-3-isobutylxanthine co-treated with Indomethacin] results in increased expression of TIMP4 mRNA (PMID 28628672)
- [INS protein co-treated with Dexamethasone co-treated with 1-Methyl-3-isobutylxanthine co-treated with Indomethacin] results in increased expression of TLE2 mRNA (PMID 28628672)
- [INS protein co-treated with Dexamethasone co-treated with 1-Methyl-3-isobutylxanthine co-treated with Indomethacin] results in increased expression of TM7SF2 mRNA (PMID 28628672)
- [INS protein co-treated with Dexamethasone co-treated with 1-Methyl-3-isobutylxanthine co-treated with Indomethacin] results in increased expression of TMEM158 mRNA (PMID 28628672)
- [INS protein co-treated with Dexamethasone co-treated with 1-Methyl-3-isobutylxanthine co-treated with Indomethacin] results in increased expression of TMEM170B mRNA (PMID 28628672)
- [INS protein co-treated with Dexamethasone co-treated with 1-Methyl-3-isobutylxanthine co-treated with Indomethacin] results in increased expression of TMT1A mRNA (PMID 28628672)
- [INS protein co-treated with Dexamethasone co-treated with 1-Methyl-3-isobutylxanthine co-treated with Indomethacin] results in increased expression of TRARG1 mRNA (PMID 28628672)
- [INS protein co-treated with Dexamethasone co-treated with 1-Methyl-3-isobutylxanthine co-treated with Indomethacin] results in increased expression of TRIL mRNA (PMID 28628672)
- [INS protein co-treated with Dexamethasone co-treated with 1-Methyl-3-isobutylxanthine co-treated with Indomethacin] results in increased expression of UCP2 mRNA (PMID 28628672)
- [INS protein co-treated with Dexamethasone co-treated with 1-Methyl-3-isobutylxanthine co-treated with Indomethacin] results in increased expression of VEGFD mRNA (PMID 28628672)
- [INS protein co-treated with Dexamethasone co-treated with 1-Methyl-3-isobutylxanthine co-treated with Indomethacin] results in increased expression of VIT mRNA (PMID 28628672)
- [INS protein co-treated with Dexamethasone co-treated with 1-Methyl-3-isobutylxanthine co-treated with Indomethacin] results in increased expression of ZBED3 mRNA (PMID 28628672)
- [INS protein co-treated with Dexamethasone co-treated with 1-Methyl-3-isobutylxanthine co-treated with Indomethacin] results in increased expression of ZBTB16 mRNA (PMID 28628672)
